Pathway figure: Model of TCT and endotoxin signaling
Paper: Synergistic Epithelial Responses to Endotoxin and a Naturally Occurring Muramyl Peptide. Tod A. Flak, et al. Infect Immun. 2000 Mar;68(3):1235-1242. PMC97273, FIG. 6
Automatic matches of the figure's words to Homo sapiens gene names (unchecked): IL1A, IRF6, PRKD3, PRKCA, PRKCB, PRKCD, PRKCE, PRKCG, PRKCH, PRKCI, PRKCQ, PRKCZ

Caption: Model of TCT and endotoxin signaling. TCT and LPS each act through cell surface receptors to induce differential signaling events, which combine synergistically to activate a unique H7-sensitive kinase. Direct activation of PKC by PMA can produce a signal that mimics TCT, in that it can synergize with LPS in the same manner as does TCT. However, TCT and LPS signaling pathways do not proceed via PKC, since the PKC-specific inhibitor calphostin C does not block effects of TCT and LPS but does block effects of PMA and LPS. The signaling pathway induces IL-1α, causing induction of iNOS and the production of NO·, which leads to cytostasis. Note that while the PMA-stimulated pathway may not proceed through the same kinase as TCT and LPS, the depiction is consistent with our data.
